iEcDH1_1363: genome-scale metabolic model of Escherichia coli DH1
A model in the BiGG Models knowledgebase.

The model has 2750 reactions, 1949 metabolites and 1362 genes. Metabolites by compartment: cytosol 1086, periplasm 478, extracellular space 385.
The model file names no subsystems; reactions are grouped by the subsystem or pathway that their identifiers have in BiGG, VMH, KEGG or MetaCyc, so a group may be only a fragment of its pathway.

Subsystems (reactions, genes):
- Exchange and demand reactions: 373, 0
- Transport, Inner Membrane: 339, 247
- Transport, Outer Membrane Porin: 288, 7
- Glycerophospholipid metabolism: 248, 26
- Cofactor and Prosthetic Group Biosynthesis: 229, 180
- Alternate Carbon Metabolism: 196, 179
- Nucleotide Salvage Pathway: 141, 79
- Cell Envelope Biosynthesis: 134, 53
- Inorganic Ion Transport and Metabolism: 117, 81
- Lipopolysaccharide Biosynthesis / Recycling: 73, 58
- Membrane Lipid Metabolism: 52, 15
- Oxidative Phosphorylation: 49, 91
- Transport, Outer Membrane: 47, 23
- Arginine and proline metabolism: 41, 42
- Murein Recycling: 38, 29
- Purine and Pyrimidine Biosynthesis: 26, 22
- Tyrosine, Tryptophan, and Phenylalanine Metabolism: 23, 24
- tRNA charging: 22, 24
- Glycolysis / Gluconeogenesis: 22, 33
- Threonine and Lysine Metabolism: 19, 19
- Transport: 18, 17
- Valine, leucine, and isoleucine metabolism: 16, 15
- Methionine Metabolism: 16, 15
- Nitrogen metabolism: 15, 19
- Cysteine Metabolism: 15, 25
- Murein Biosynthesis: 15, 10
- Citric Acid Cycle: 14, 21
- Glycine and Serine Metabolism: 14, 14
- Pyruvate metabolism: 12, 40
- Pentose phosphate pathway: 12, 14
- Aromatic Acid Breakdown: 12, 12
- Histidine metabolism: 11, 9
- Alanine and Aspartate Metabolism: 10, 13
- Methylglyoxal Metabolism: 9, 8
- Folate Metabolism: 9, 10
- Anaplerotic Reactions: 8, 10
- Intracellular demand: 7, 0
- Reactions with no subsystem: 6, 13
- Glutamate metabolism: 6, 11
- Biomass and maintenance functions: 4, 2
- Glyoxylate Metabolism: 4, 4
- Lysine metabolism: 3, 3
- C4 photosynthetic carbon assimilation cycle, NAD-ME type: 2, 0
- C4 photosynthetic carbon assimilation cycle, NADP-ME type: 2, 0
- Alternate Carbon: 2, 1
- ROS Detoxification: 2, 4
- Glutathione metabolism: 2, 1
- Alternate Carbon source: 2, 1
- penicillin breakdown: 2, 4
- sulfoquinovose degradation V: 1, 0
- arsenic detoxification (mammals): 1, 0
- type IV lipoteichoic acid biosynthesis (S. pneumoniae): 1, 0
- Benzoate degradation: 1, 1
- gamma-butyrobetaine degradation I: 1, 0
- glycerol degradation I: 1, 0
- Other Amino Acid Metabolism: 1, 1
- Glycine, serine and threonine metabolism: 1, 1
- Alternate Carbon and Nitrogen source, Amines and Polyamines Metabolism: 1, 1
- Sulfite metabolism: 1, 1
- Iron uptake and metabolism: 1, 3
- Butanoate metabolism: 1, 2
- Selenoamino acid metabolism: 1, 1
- superoxide radicals degradation: 1, 1
- Cofactor and Prosthetic Group Metabolism: 1, 4
- Nucleotides and nucleic acids: 1, 0
- itaconate biosynthesis I: 1, 0
- chitin derivatives degradation: 1, 0
- Translation: 1, 1
- Ubiquinone Biosynthesis: 1, 1
- Phenylalanine metabolism: 1, 5
- Tryptophan metabolism: 1, 1
- Purine metabolism: 1, 1

Biomass reaction E. coli biomass objective function (iJO1366) - WT - with 53.95 GAM estimate: 0.000223 10-Formyltetrahydrofolate [cytosol] + 0.000223 2-Demethylmenaquinol 8 [cytosol] + 2.5e-05 [2Fe-2S] iron-sulfur cluster [cytosol] + 0.000248 [4Fe-4S] iron-sulfur cluster [cytosol] + 0.000223 5-Methyltetrahydrofolate [cytosol] + 0.000279 Acetyl-CoA [cytosol] + 0.000223 Adenosylcobalamin [cytosol] + 0.499149 L-Alanine [cytosol] + 0.000223 S-Adenosyl-L-methionine [cytosol] + 0.28742 L-Arginine [cytosol] + 0.234232 L-Asparagine [cytosol] + 0.234232 L-Aspartate [cytosol] + 54.12 ATP [cytosol] + 0.000116 Bis-molybdopterin guanine dinucleotide [cytosol] + 2e-06 Biotin [cytosol] + 0.004952 Calcium [cytosol] + 0.000223 Chorismate [cytosol] + 0.004952 Chloride [cytosol] + 0.002944 Cardiolipin (tetrahexadecanoyl, n-C16:0) [periplasm] + 0.00229 Cardiolipin (tetrahexadec-9-enoyl, n-C16:1) [periplasm] + 0.00118 Cardiolipin (tetraoctadec-11-enoyl, n-C18:1) [periplasm] + 0.000168 Coenzyme A [cytosol] + 2.4e-05 Co2+ [cytosol] + 0.008151 Core oligosaccharide lipid A [extracellular space] + 0.129799 CTP [cytosol] + 0.000674 Copper [cytosol] + 0.088988 L-Cysteine [cytosol] + 0.024805 DATP [cytosol] + 0.025612 DCTP [cytosol] + 0.025612 DGTP [cytosol] + 0.024805 DTTP [cytosol] + 0.000223 Enterochelin [cytosol] + 0.000223 Flavin adenine dinucleotide oxidized [cytosol] + 0.006388 Fe2+ [cytosol] + 0.007428 Iron (Fe3+) [cytosol] + 0.255712 L-Glutamine [cytosol] + 0.255712 L-Glutamate [cytosol] + 0.595297 Glycine [cytosol] + 0.154187 Glycogen [cytosol] + 0.000223 Reduced glutathione [cytosol] + 0.209121 GTP [cytosol] + 48.7529 H2O [cytosol] + 0.000223 Heme O [cytosol] + 0.092056 L-Histidine [cytosol] + 0.282306 L-Isoleucine [cytosol] + 0.18569 Potassium [cytosol] + 0.437778 L-Leucine [cytosol] + 3e-06 Lipoate (protein bound) [cytosol] + 0.333448 L-Lysine [cytosol] + 3.1e-05 Malonyl CoA [cytosol] + 0.149336 L-Methionine [cytosol] + 0.008253 Magnesium [cytosol] + 0.000223 5,10-Methylenetetrahydrofolate [cytosol] + 0.000658 Manganese [cytosol] + 7e-06 Molybdate [cytosol] + 7e-06 Molybdopterin cytosine dinucleotide [cytosol] + 7e-06 Molybdopterin guanine dinucleotide [cytosol] + 0.000223 Menaquinol 8 [cytosol] + 0.001345 Two linked disacharide tripeptide murein units (uncrosslinked, middle of chain) [periplasm] + 0.000605 Two disacharide linked murein units, tripeptide crosslinked tetrapeptide (A2pm->D-ala) (middle of chain) [periplasm] + 0.005381 Two linked disacharide tetrapeptide murein units (uncrosslinked, middle of chain) [periplasm] + 0.005448 Two disacharide linked murein units, tetrapeptide corsslinked tetrapeptide (A2pm->D-ala) (middle of chain) [periplasm] + 0.000673 Three disacharide linked murein units (tetrapeptide crosslinked tetrapeptide (A2pm->D-ala) & tetrapeptide corsslinked tetrapeptide (A2pm->D-ala)) (middle of chain) [periplasm] + 0.001787 Nicotinamide adenine dinucleotide [cytosol] + 4.5e-05 Nicotinamide adenine dinucleotide - reduced [cytosol] + 0.000112 Nicotinamide adenine dinucleotide phosphate [cytosol] + 0.000335 Nicotinamide adenine dinucleotide phosphate - reduced [cytosol] + 0.012379 Ammonium [cytosol] + 0.000307 Nickel [cytosol] + 0.012366 Phosphatidylethanolamine (dihexadecanoyl, n-C16:0) [cytosol] + 0.031798 Phosphatidylethanolamine (dihexadecanoyl, n-C16:0) [periplasm] + 0.009618 Phosphatidylethanolamine (dihexadec-9enoyl, n-C16:1) [cytosol] + 0.024732 Phosphatidylethanolamine (dihexadec-9enoyl, n-C16:1) [periplasm] + 0.004957 Phosphatidylethanolamine (dioctadec-11-enoyl, n-C18:1) [cytosol] + 0.012747 Phosphatidylethanolamine (dioctadec-11-enoyl, n-C18:1) [periplasm] + 0.005707 Phosphatidylglycerol (dihexadecanoyl, n-C16:0) [cytosol] + 0.004892 Phosphatidylglycerol (dihexadecanoyl, n-C16:0) [periplasm] + 0.004439 Phosphatidylglycerol (dihexadec-9-enoyl, n-C16:1) [cytosol] + 0.003805 Phosphatidylglycerol (dihexadec-9-enoyl, n-C16:1) [periplasm] + 0.002288 Phosphatidylglycerol (dioctadec-11-enoyl, n-C18:1) [cytosol] + 0.001961 Phosphatidylglycerol (dioctadec-11-enoyl, n-C18:1) [periplasm] + 0.180021 L-Phenylalanine [cytosol] + 0.000223 Protoheme [cytosol] + 0.214798 L-Proline [cytosol] + 0.03327 Putrescine [cytosol] + 0.000223 Pyridoxal 5'-phosphate [cytosol] + 0.000223 Ubiquinol-8 [cytosol] + 0.000223 Riboflavin [cytosol] + 0.209684 L-Serine [cytosol] + 0.000223 Siroheme [cytosol] + 0.004126 Sulfate [cytosol] + 0.006744 Spermidine [cytosol] + 9.8e-05 Succinyl-CoA [cytosol] + 0.000223 5,6,7,8-Tetrahydrofolate [cytosol] + 0.000223 Thiamine diphosphate [cytosol] + 0.246506 L-Threonine [cytosol] + 0.055234 L-Tryptophan [cytosol] + 0.133993 L-Tyrosine [cytosol] + 5.5e-05 Undecaprenyl diphosphate [cytosol] + 0.140101 UTP [cytosol] + 0.411184 L-Valine [cytosol] + 0.000324 Zinc [cytosol] => 53.95 ADP [cytosol] + 53.95 H+ [cytosol] + 53.9459 Phosphate [cytosol] + 0.749831 Diphosphate [cytosol]

Biomass reaction E. coli biomass objective function (iJO1366) - core - with 53.95 GAM estimate: 0.000223 10-Formyltetrahydrofolate [cytosol] + 2.6e-05 [2Fe-2S] iron-sulfur cluster [cytosol] + 0.000223 2-Octaprenyl-6-hydroxyphenol [cytosol] + 0.00026 [4Fe-4S] iron-sulfur cluster [cytosol] + 0.513689 L-Alanine [cytosol] + 0.000223 S-Adenosyl-L-methionine [cytosol] + 0.295792 L-Arginine [cytosol] + 0.241055 L-Asparagine [cytosol] + 0.241055 L-Aspartate [cytosol] + 54.1248 ATP [cytosol] + 0.000122 Bis-molybdopterin guanine dinucleotide [cytosol] + 2e-06 Biotin [cytosol] + 0.005205 Calcium [cytosol] + 0.005205 Chloride [cytosol] + 0.000576 Coenzyme A [cytosol] + 2.5e-05 Co2+ [cytosol] + 0.133508 CTP [cytosol] + 0.000709 Copper [cytosol] + 0.09158 L-Cysteine [cytosol] + 0.026166 DATP [cytosol] + 0.027017 DCTP [cytosol] + 0.027017 DGTP [cytosol] + 0.026166 DTTP [cytosol] + 0.000223 Flavin adenine dinucleotide oxidized [cytosol] + 0.006715 Fe2+ [cytosol] + 0.007808 Iron (Fe3+) [cytosol] + 0.26316 L-Glutamine [cytosol] + 0.26316 L-Glutamate [cytosol] + 0.612638 Glycine [cytosol] + 0.215096 GTP [cytosol] + 48.6015 H2O [cytosol] + 0.094738 L-Histidine [cytosol] + 0.290529 L-Isoleucine [cytosol] + 0.195193 Potassium [cytosol] + 0.019456 KDO(2)-lipid IV(A) [extracellular space] + 0.450531 L-Leucine [cytosol] + 0.343161 L-Lysine [cytosol] + 0.153686 L-Methionine [cytosol] + 0.008675 Magnesium [cytosol] + 0.000223 5,10-Methylenetetrahydrofolate [cytosol] + 0.000691 Manganese [cytosol] + 7e-06 Molybdate [cytosol] + 0.013894 Two disacharide linked murein units, pentapeptide crosslinked tetrapeptide (A2pm->D-ala) (middle of chain) [periplasm] + 0.001831 Nicotinamide adenine dinucleotide [cytosol] + 0.000447 Nicotinamide adenine dinucleotide phosphate [cytosol] + 0.013013 Ammonium [cytosol] + 0.000323 Nickel [cytosol] + 0.017868 Phosphatidylethanolamine (dihexadecanoyl, n-C16:0) [cytosol] + 0.045946 Phosphatidylethanolamine (dihexadecanoyl, n-C16:0) [periplasm] + 0.054154 Phosphatidylethanolamine (dihexadec-9enoyl, n-C16:1) [cytosol] + 0.02106 Phosphatidylethanolamine (dihexadec-9enoyl, n-C16:1) [periplasm] + 0.185265 L-Phenylalanine [cytosol] + 0.000223 Protoheme [cytosol] + 0.221055 L-Proline [cytosol] + 0.000223 Pyridoxal 5'-phosphate [cytosol] + 0.000223 Riboflavin [cytosol] + 0.215792 L-Serine [cytosol] + 0.000223 Siroheme [cytosol] + 0.004338 Sulfate [cytosol] + 0.000223 5,6,7,8-Tetrahydrofolate [cytosol] + 0.000223 Thiamine diphosphate [cytosol] + 0.253687 L-Threonine [cytosol] + 0.056843 L-Tryptophan [cytosol] + 0.137896 L-Tyrosine [cytosol] + 5.5e-05 Undecaprenyl diphosphate [cytosol] + 0.144104 UTP [cytosol] + 0.423162 L-Valine [cytosol] + 0.000341 Zinc [cytosol] => 53.95 ADP [cytosol] + 53.95 H+ [cytosol] + 53.9457 Phosphate [cytosol] + 0.773903 Diphosphate [cytosol]